Organism: Dechloromonas aromatica (strain RCB)

Sub-pathway: O-succinyl-L-homoserine from L-homoserine
Step 1 of 1: Homoserine O-succinyltransferase, gene metXS (Daro_0130), UniProt Q47JU2, EC 2.3.1.46
  L-homoserine + succinyl-CoA = O-succinyl-L-homoserine + CoA [RHEA:22008]
  Location: Cytoplasm
  Evidence for the pathway: by sequence model

Pathway: L-methionine biosynthesis via de novo pathway (amino-acid biosynthesis) in Dechloromonas aromatica (strain RCB).
